NDUFB9 (NADH dehydrogenase (ubiquinone) 1 beta subcomplex, 9, 22kDa)
Signalling relations curated in SPIKE. Organism: Homo sapiens.

Member of: HP subcomplex (complex)
Interacts with: PIK3R4 (Y2H) [PMID 16169070]; MAGEA11 (IP) [PMID 16189514]; ELP1 (IP) [PMID 16169070]; HAP1 (IP) [PMID 16169070, 16713569]; GDF9 (IP) [PMID 16169070]; FEZ1 (IP) [PMID 16169070]; SH3GL3 (IP) [PMID 16169070, 16713569]; IMMT (IP) [PMID 16169070, 16713569]; PRKRA (Y2H) [PMID 18624398]; UBE2E1 (Y2H) [PMID 19549727]